MNXR156057: Enoyl-CoA hydratase (14:2(2E,7Z))

Reaction: 3-hydroxy-(7Z)-tetradecenoyl-CoA (MNXM1091842) = (2E,7Z)-tetradecadienoyl-CoA (MNXM1094255) + H2O (WATER)
Not balanced or not checked.
Compounds:
- 3-hydroxy-(7Z)-tetradecenoyl-CoA (MNXM1091842; biggM:3htd7coa)
- (2E,7Z)-tetradecadienoyl-CoA (MNXM1094255; biggM:td27coa)
- H2O (WATER; mnx:WATER), H2O, charge 0, SMILES [H]O[H]

The same reaction in each source database:
- BiGG ECH142_2E7Z_m (Enoyl-CoA hydratase (14:2(2E,7Z))): 3-hydroxy-(7Z)-tetradecenoyl-CoA = H2O H2O + (2E,7Z)-tetradecadienoyl-CoA
